A KEGG ortholog group

## Functional classification
  KEGG Orthology (KO) > Brite Hierarchies > Protein families: signaling and cellular processes > Transporters
  Transporters > Other transporters > Pores ion channels

Name of this ortholog: outer membrane protein assembly factor BamE
KEGG ortholog K06186
Symbol: bamE, smpA

## Genes in model organisms
  Escherichia coli K-12 MG1655: bamE
  Pseudomonas aeruginosa PAO1: omlA

## Cross-references
  COG: COG2913
  TC: 1.B.33.1

## References
  Lewis C et al. Small outer-membrane lipoprotein, SmpA, is regulated by sigmaE and has a role in cell envelope integrity and virulence of Salmonella enterica serovar Typhimurium. Microbiology 154:979-88 (2008) doi:10.1099/mic.0.2007/011999-0
  Kim KH et al. Structural characterization of Escherichia coli BamE, a lipoprotein component of the beta-barrel assembly machinery complex. Biochemistry 50:1081-90 (2011) doi:10.1021/bi101659u
